RAD28 (SGD:S000002437)
GO-CAM causal activity model. Organism: Saccharomyces cerevisiae S288C.

Annotated activities:
- RAD28 has no recorded molecular function [GO_REF:0000015]
- RAD28 acts in DNA repair [PMID 8830695]
Other statements:
- RAD28 (located in nucleus) [PMID 8830695]